MNXR194560: reaction in the MetaNetX namespace

Reaction: 2-oxoglutaramate + (2S)-2-aminobutanoate = 2-oxobutanoate + L-glutamine
Mass and charge balanced.
Compounds:
- 2-oxoglutaramate (MNXM1091725; chebi:16769), C5H6NO4, charge -1, SMILES NC(=O)CCC(=O)C(=O)[O-]
- (2S)-2-aminobutanoate (MNXM17054; chebi:74359), C4H9NO2, charge 0, SMILES CC[C@H]([NH3+])C(=O)[O-]
- 2-oxobutanoate (MNXM159; chebi:16763), C4H5O3, charge -1, SMILES CCC(=O)C(=O)[O-]
- L-glutamine (MNXM37; chebi:58359), C5H10N2O3, charge 0, SMILES NC(=O)CC[C@H]([NH3+])C(=O)[O-]

The same reaction in each source database:
- Rhea 66116: 2-oxobutanoate + L-glutamine = 2-oxoglutaramate + (2S)-2-aminobutanoate
